PCDH9: pathway-derived functional interactions
Reactome functional interaction network. Organism: Homo sapiens.

PCDH9 is acted on by [catalysis, same complex, shared input] CTNNB1.
PCDH9 is functionally linked, without direction, to [same complex, shared input] ACTA1, ACTA2, ACTB, ACTBL2, ACTC1, ACTG1, ACTG2, CTNNA2.
PCDH9 is functionally linked, without direction, to [same complex] CTNNA1, CTNNA3, CTNNAL1.
PCDH9 is functionally linked, without direction, to [shared input] CDH1, CDH10, CDH11, CDH12, CDH13, CDH15, CDH16, CDH17, CDH18, CDH19, CDH20, CDH22, CDH23, CDH24, CDH3, CDH4, CDH5, CDH6, CDH7, CDH8, CDH9, CDHR1, CDHR2, CELSR1, CELSR2, CELSR3, DCHS1, FAT1, FAT2, PCDH1, PCDH10, PCDH11X, PCDH11Y, PCDH12, PCDH15, PCDH20, PCDH7, PCDH8, PCDHA1, PCDHA10, PCDHA11, PCDHA12, PCDHA13, PCDHA2, PCDHA3, PCDHA4, PCDHA5, PCDHA6, PCDHA7, PCDHA8, PCDHA9, PCDHAC1, PCDHAC2, PCDHB1, PCDHB10, PCDHB11, PCDHB12, PCDHB13, PCDHB14, PCDHB15, PCDHB16, PCDHB2, PCDHB3, PCDHB4, PCDHB5, PCDHB6, PCDHB7, PCDHB8, PCDHGA1, PCDHGA10, PCDHGA11, PCDHGA12, PCDHGA2, PCDHGA3, PCDHGA5, PCDHGA6, PCDHGA7, PCDHGA8, PCDHGB1, PCDHGB2, PCDHGB4, PCDHGB6, PCDHGB7, PCDHGC3, PCDHGC4, PCDHGC5.